Koduru2022 - Lactococcus lactis subsp. lactis IL1403 (BioModels MODEL2210190010): genome-scale metabolic model of Lactococcus lactis
GEM reconstruction for Lactococcus lactis subsp. lactis IL1403

The model has 1119 reactions, 938 metabolites and 646 genes. Metabolites by compartment: cytoplasm 798, extracellular 140.

Subsystems (reactions, genes):
- Transport reactions: 156, 106
- Exchange: 127, 0
- Purine and pyrimidine metabolism: 126, 66
- Vitamin compounds metabolism: 107, 82
- Fatty acid biosynthesis: 79, 18
- Alternate carbon metabolism: 58, 57
- Not in pathways: 48, 51
- Phenylalanine, tyrosine and tryptophan biosynthesis: 33, 24
- Starch and sucrose metabolism: 30, 10
- Glycerophospholipid metabolism: 29, 28
- Terpenoid compounds metabolism: 27, 25
- Cysteine and methionine metabolism: 27, 16
- Glycolysis / Gluconeogenesis: 25, 21
- Aminoacyl-tRNA biosynthesis: 24, 28
- Pyruvate metabolism: 19, 22
- Lysine biosynthesis: 19, 12
- Peptidoglycan biosynthesis: 18, 17
- Arginine and proline metabolism: 16, 16
- Alanine, aspartate and glutamate metabolism: 16, 22
- Glycine, serine and threonine metabolism: 15, 17
- Valine, leucine and isoleucine biosynthesis: 12, 6
- Butanoate metabolism: 12, 11
- Valine, leucine and isoleucine degradation: 12, 11
- Pentose phosphate pathway: 12, 11
- Heterolactic fermentation: 11, 12
- Histidine metabolism: 10, 10
- Propanoate metabolism: 8, 6
- Lipoteichoic acid biosynthesis: 7, 11
- Citrate cycle: 6, 10
- Other amino acid metabolism: 6, 4
- Oxidative phosphorylation: 5, 15
- Polyketide sugar unit biosynthesis: 4, 4
- Glutathione metabolism: 4, 4
- Benzoate degradation: 3, 3
- Wall teichoic acid biosynthesis: 3, 8
- Biomass synthesis: 3, 0
- Reactions with no subsystem: 1, 1
- Starch and sucrose metabolism (Starch): 1, 1

Biomass reaction biomass equation LLA specific: 0.0064 Polysaccharide units Lactis specific + 0.00074 DNA composition lactis specific + 0.00015 Lipoteichoic acid n16 with 0 38 ala and 062 gal + 0.119 peptidoglycan + 0.004201 Protein for biomass lactis specific v3 + 0.00329 RNA biosynthesis lactis + 39.4 ATP + 0.000138 Cardiolipin lactis specific + 0.0002 Coenzyme_A + 9.6e-05 diglucosyl 1 2 diacylglycerol + 39.4 H2O + 1.3e-05 1 lysyl phosphatidyl glycerol lactis specific + 1.3e-05 monoglucosyl 1 2 diacylglycerol + 0.002 Nicotinamide adenine dinucleotide + 6.1e-05 Phospatidylglycerol Lactis specific + 1e-05 5 6 7 8 Tetrahydrofolate + 1e-05 Thiamine_diphosphate + 0.0002 Undecaprenyl_diphosphate => 39.4 ADP + 39.4 H + 39.4 Phosphate